Curated chemical-gene interactions, Comparative Toxicogenomics Database
Organism: Mus musculus

The compound results in decreased expression of protein:
- Cat (PMID 19442074)

Effects on cell and tissue processes:
- the compound results in decreased grooming behavior (PMID 32666660)
- the compound affects locomotory behavior (PMID 32666660)
- the compound results in increased membrane lipid catabolic process, in Liver (PMID 19442074)
- the compound results in increased membrane lipid catabolic process, in Kidney (PMID 19442074)
- the compound results in increased response to oxidative stress, in Liver (PMID 19442074)
- the compound results in increased response to oxidative stress, in Kidney (PMID 19442074)

Compound: Ceftriaxone (MeSH D002443)
